Relations between molecules in a Homo sapiens pathway from PathBank.
Pathway Commons derived these pairs by rule from the database's reactions. Any PMIDs belong to those reactions, and may not test the pair.

Each of F13A1, F13B changes the state of FGA, FGB, FGG.
vitamin K epoxide is consumed under control of GGCX; VKORC1 [PMID 23928358, 29581108].
vitamin K epoxide is used to produce phylloquinone.
Each of GGCX, VKORC1 controls production of phylloquinone.
Found in complexes with one another: FGA, FGB, FGG [PMID 19296670].
Found in complexes with one another: F13A1, F13B [PMID 12524220, 14681455, 27363989].
Found in complexes with one another: F3, F7 [PMID 7662667, 12787023].
Found in complexes with one another: F8, F9.

Genes (11): F13A1, F13B, F3, F7, F8, F9, FGA, FGB, FGG, GGCX, VKORC1
Small molecules (2): phylloquinone; vitamin K epoxide

Pathway: Warfarin Action Pathway